Possible Homo sapiens genes, matched automatically to the figure's text: IDI1

Caption: Reconstruction of biosynthetic pathway of santalenes and santalols in S. cerevisiae. Red and blue arrows represent the catalytic steps by native enzymes and exogenous enzymes, respectively. Dash arrow: the step that is depressed. HMG-CoA, 3-hydroxy-3-methyl-gluraryl-CoA; ERG10, acetoacetyl-CoA thiolase; ERG13, HMG-CoA synthase; tHMG1, a truncated HMG-CoA reductase; ERG12, mevalonate-5-kinase; ERG8, phosphomevalonate kinase; ERG19, mevalonate pyrophosphate decarboxylase; ERG20, (E,E)-FPP synthase; ERG9, squalene synthase; SaSSy, S. album santalene/bergamotene synthase; CYP736A167, S. album cytochrome P450 monooxygenase; SaCPR2, S. album NADPH-cytochrome P450 reductase.
Paper: Advances in biotechnological production of santalenes and santalols. Wen-long Zha, et al. Chin Herb Med. 2021 Jan;13(1):90-97. PMC9476758, F2
Pathway figure: Advances in biotechnological production of santalenes and santalols
